Organism: Salmonella typhimurium (strain LT2 / SGSC1412 / ATCC 700720)

Sub-pathway: CMP-3-deoxy-D-manno-octulosonate from 3-deoxy-D-manno-octulosonate and CTP
Step 1 of 1: 3-deoxy-manno-octulosonate cytidylyltransferase, gene kdsB (STM0988), UniProt Q8ZQC0, EC 2.7.7.38
  3-deoxy-alpha-D-manno-oct-2-ulosonate + CTP = CMP-3-deoxy-beta-D-manno-octulosonate + diphosphate [RHEA:23448]
  Location: Cytoplasm
  Function: Activates KDO (a required 8-carbon sugar) for incorporation into bacterial lipopolysaccharide in Gram-negative bacteria.
  Evidence for the pathway: by sequence model

Pathway: CMP-3-deoxy-D-manno-octulosonate biosynthesis (nucleotide-sugar biosynthesis) in Salmonella typhimurium (strain LT2 / SGSC1412 / ATCC 700720).
